Automatic matches of the figure's words to Homo sapiens gene names (unchecked): STAT2, IRF9, IRF7, IRF3

Caption: RNA helicases of the RIG-I-like receptor (RLR) family play a crucial role in the innate antiviral response. RLR family members, retinoic acid-inducible gene 1 (RIG-I/DDX58) and melanoma differentiation-associated gene 5 (MDA-5) are cytoplasmic sensors that detect viral RNA and trigger induction of the antiviral state. RIG-I and MDA-1 recognize viral RNA as foreign by features including free 5′ triphosphate ends, short double-stranded RNA (dsRNA) and long dsRNA (≥1 kb), respectively. RLR family member, laboratory of genetics and physiology 2 (LGP2) can antagonize this activity (dashed line) by regulation that is poorly understood. Interaction with their RNA ligands induces conformational changes in RIG-I and MDA-5 that favor interaction with mitochondria antiviral signaling (MAVS), also called interferon-beta promoter stimulator 1 (IPS-1). MAVS/IPS-1 activates the TANK-binding kinase 1 (TBK1)/IκB kinase-ε (IKKε) complex, which phosphorylate IFN-regulatory factor (IRF)-3, IRF-7 and NFκB (not shown). The IRFs dimerize, translocate to the nucleus and bind to target genes. Transcriptional activation of interferon (IFN) genes leads to production of IFNs (α and β), which are secreted from the cell. IFN binding to the IFN receptor activates the janus kinase (JAK)-signal transducer and activator of transcription (STAT) pathway. The JAK and tyrosine kinase 2 (TYK2) phosphorylate one another, the receptor and STAT2. STAT2 binds STAT1 and triggers phosphorylation and STAT1/2 dimerization. The STAT heterodimer translocates to the nucleus with IRF-9. They activate transcription of interferon stimulated genes (ISG), which generate the anti-viral state that attenuates viral replication.
Paper: RNA helicases. Arnaz Ranji, et al. RNA Biol. 2010 Nov-Dec;7(6):775-787. PMC3073335, F2
Pathway figure: RNA helicases of the RIG-I-like receptor (RLR) family play a crucial role in the innate antiviral response
